Pathway figure: ‘Wnt Signaling pathway’ from KEGG () (ID hsa04310)
Paper: ELM 2016—data update and new functionality of the eukaryotic linear motif resource. Holger Dinkel, et al. Nucleic Acids Res. 2016 Jan 4;44(Database issue):D294-D300. PMC4702912, Figure 6
Possible Homo sapiens genes, matched automatically to the figure's text: NLK, CER1, CTNNB1, SMAD4, SMAD3, LRP6, LRP5, APC, BAMBI, SOST, SKP1, SIAH1, CUL1, RBX1, RHOA, DAAM1, ROCK2, TRG

Caption: ‘Wnt Signaling pathway’ from KEGG () (ID hsa04310). The color scheme has been modified for the cases having more than one ELM class in order to provide additional clarity. The original figure can be reproduced on the ELM web server (http://elm.eu.org/pathways/index.html?q=wnt)
